Organism: Vibrionales
Source: RegPrecise 3
Regulator type: Transcription factor
Regulation mode: repressor
Genomes: Vibrio vulnificus CMCP6 (9 genes); Photobacterium profundum SS9 (11 genes); Vibrio fischeri ES114 (9 genes); Vibrio angustum S14 (9 genes)
Most common sites: GAAAGG-(16)-CGAAAG, GAAAGC-(14)-TGAAAG, GAAAGG-(14)-AGAAAG, GAAAGG-(16)-TGAAAG, GAAAGA-(14)-CGTAAG, GAAACA-(14)-CGAAAT

Regulated gene orthologs, most conserved first:
- agaZ (Tagatose-6-phosphate kinase (EC 2.7.1.144)): 4 of 4 genomes (VV21024, PBPRB0141, VF_A1005, VAS14_15569)
- agaS (Galactosamine-6-phosphate isomerase (EC 5.3.1.-)): 4 of 4 genomes (VV21023, PBPRB0142, VF_A1004, VAS14_15574)
- agaA (N-acetylgalactosamine-6-phosphate deacetylase (EC 3.5.1.25)): 4 of 4 genomes (VV21018, PBPRB0147, VF_A0999, VAS14_15599)
- agaY (Tagatose-1,6-bisphosphate aldolase AgaY (EC 4.1.2.-)): 4 of 4 genomes (VV21017, PBPRB0157, VF_A0989, VAS14_15604)
- agaR (Transcriptional repressor of N-acetylgalactosamine utilization, DeoR family): 3 of 4 genomes (VV21025, PBPRB1036, VAS14_15564)
- agaV (PTS system, N-acetylgalactosamine-specific IIB component (EC 2.7.1.69)): 2 of 4 genomes (VV21022, VAS14_15579)
- agaW (PTS system, N-acetylgalactosamine-specific IIC component (EC 2.7.1.69)): 2 of 4 genomes (VV21021, VAS14_15584)
- agaE (PTS system, N-acetylgalactosamine-specific IID component (EC 2.7.1.69)): 2 of 4 genomes (VV21020, VAS14_15589)
- agaF (PTS system, N-acetylgalactosamine- and galactosamine-specific IIA component (EC 2.7.1.69)): 2 of 4 genomes (VV21019, VAS14_15594)
- agaR2 (Transcriptional repressor of N-acetylgalactosamine utilization, DeoR family): 2 of 4 genomes (PBPRB0140, VF_A1006)
- agaV-II (PTS system, N-acetylgalactosamine-specific IIB component (EC 2.7.1.69)): 2 of 4 genomes (PBPRB0143, VF_A1003)
- agaW-II (PTS system, N-acetylgalactosamine-specific IIC component (EC 2.7.1.69)): 2 of 4 genomes (PBPRB0144, VF_A1002)
- agaE-II (PTS system, N-acetylgalactosamine-specific IID component (EC 2.7.1.69)): 2 of 4 genomes (PBPRB0145, VF_A1001)
- agaF-II (PTS system, N-acetylgalactosamine- and galactosamine-specific IIA component (EC 2.7.1.69)): 2 of 4 genomes (PBPRB0146, VF_A1000)

Regulog: AgaR - Vibrionales
Biological process: N-acetylgalactosamine utilization
Effector: N-acetylgalactosamine-6-phosphate; Galactosamine-6-phosphate
Regulator family: DeoR
